Regulon: UreR regulon
Species: Ralstonia pickettii 12J
Database: RegPrecise 3
Regulator family: GntR/Others
Regulator locus tag: Rpic_0016
Regulog: UreR - Ralstonia
Regulator type: Transcription factor
Size: 5 genes in 1 operons
Method: comparative genomics reconstruction; positions are relative to the first gene's start codon

Regulated operons:
- ureR-ureA-ureB-ureC-ureD. Site: ACCGGTCAGACCACG at -41 (score 4.9). Genes: ureR (Rpic_0016): Transcriptional regulator, GntR family; ureA (Rpic_0017): amino acid ABC transporter, periplasmic substrate-binding protein; ureB (Rpic_0018): Amino acid ABC transporter, permease protein; ureC (Rpic_0019): Amino acid ABC transporter, permease protein; ureD (Rpic_0020): Amino acid ABC transporter, ATP-binding protein.
